Combined protein and metabolic switching observed across senescence induction methods
Senescence Cell Induction Methods Display Diverse Metabolic Reprogramming and Reveal an Underpinning Serine/Taurine Reductive Metabolic Phenotype. Domenica Berardi, et al. Aging Cell. 2025 Aug;24(8). PMC12341781, F5

Combined protein and metabolic switching observed across senescence induction methods. These changes varied across senescence models: Replicative senescence showed enriched glutamine metabolism with increased TCA cycle (α‐ketoglutarate) and urea cycle (arginine) metabolites. Irradiation‐induced senescence highlighted glucose‐1‐phosphate and uridine monophosphate, indicating pentose phosphate pathway activation. Hydroxyurea‐induced senescence featured elevated methionine and succinate semialdehyde in glutathione metabolism. All models shared a high oxidized/reduced glutathione ratio. Etoposide‐induced senescence showed depleted pathways but enriched serine, taurine, and saturated fatty acids

Text mining of the figure suggests these Homo sapiens genes: G6PD, LDHA, ASNS, IDH2, OTC, ARG1, GLS2, FABP6, FABP7, FABP3, FABP5, FABP4, CBS
